Functional roles, each with the reactions it catalyses.

Potassium uptake protein, integral membrane component, KtrA
  rxn05596: H+ [outside] + K+ [inside] <=> H+ [inside] + K+ [outside]
Potassium uptake protein, integral membrane component, KtrB
  rxn05596: H+ [outside] + K+ [inside] <=> H+ [inside] + K+ [outside]
Potassium uptake protein, integral membrane component, KtrD
  rxn05596: H+ [outside] + K+ [inside] <=> H+ [inside] + K+ [outside]

These steps belong to the SEED subsystem Hyperosmotic potassium uptake.
Class: Potassium metabolism